Regulator: MAPK12 (mitogen-activated protein kinase 12)
Species: Homo sapiens
Database: CollecTRI2
Regulator class: candidate transcription cofactor
Content: signed links from curated resources and from text mining of abstracts (ExTRI2); counts in brackets are statements of an increase or a decrease

Activated targets (28):
- CHEK2 (checkpoint kinase 2): ExTRI2; PMID 10848581
- CCNL2 (cyclin L2): ExTRI2 (2 up, 0 down); PMID 35246508, 31349971
- CCNE1 (cyclin E1): ExTRI2; PMID 32970611
- CEACAM3 (CEA cell adhesion molecule 3): ExTRI2; PMID 33276422
- SH3BP5 (SH3 domain binding protein 5): ExTRI2; PMID 15158451, 15878399
- NANOG (Nanog homeobox): ExTRI2 (3 up, 0 down); PMID 26077647, 38214819
- CASP3 (caspase 3): ExTRI2; PMID 20610565
- IFNG (interferon gamma): ExTRI2 (2 up, 0 down); PMID 26142328
- JUNB (JunB proto-oncogene, AP-1 transcription factor subunit): SIGNOR (2 up, 0 down); PMID 10330170
- VEGFC (vascular endothelial growth factor C): ExTRI2; PMID 35116996
- DLG1 (discs large MAGUK scaffold protein 1): ExTRI2; PMID 15729360, 15755732
- KDR (kinase insert domain receptor): ExTRI2 (2 up, 0 down); PMID 24585635
- TOP2A (DNA topoisomerase II alpha): ExTRI2; PMID 21878638
- KRAS (KRas proto-oncogene, GTPase): ExTRI2 (2 up, 0 down); PMID 24962213
- HMOX1 (heme oxygenase 1): ExTRI2; PMID 15833736
- TP53 (tumor protein p53): ExTRI2; PMID 19251701
- SOX2 (SRY-box transcription factor 2): ExTRI2; PMID 26077647
- NOTCH2 (notch receptor 2): ExTRI2; PMID 23589286
- EGFR (epidermal growth factor receptor): ExTRI2; PMID 28739874
- JUN (Jun proto-oncogene, AP-1 transcription factor subunit): ExTRI2 (2 up, 0 down); PMID 20231272, 10669751, 12475989
- PTPN3 (protein tyrosine phosphatase non-receptor type 3): ExTRI2; PMID 22730326, 28739874
- RB1 (RB transcriptional corepressor 1): ExTRI2; PMID 31349971
- MMP9 (matrix metallopeptidase 9): ExTRI2 (3 up, 0 down); PMID 20231272
- POU5F1 (POU class 5 homeobox 1): ExTRI2; PMID 26077647
- CCL5 (C-C motif chemokine ligand 5): ExTRI2; PMID 29998198
- CEACAM1 (CEA cell adhesion molecule 1): ExTRI2; PMID 33276422
- CCNA2 (cyclin A2): ExTRI2; PMID 32970611
- CDS1 (CDP-diacylglycerol synthase 1): ExTRI2; PMID 10848581

Repressed targets (9):
- EFEMP1 (EGF-like fibulin extracellular matrix protein 1): ExTRI2; PMID 25548290
- MEF2C (myocyte enhancer factor 2C): ExTRI2; PMID 26418945
- MAPK14 (mitogen-activated protein kinase 14): ExTRI2; PMID 26418945
- VDR (vitamin D receptor): ExTRI2; PMID 12475989
- MMP13 (matrix metallopeptidase 13): ExTRI2 (1 up, 3 down); PMID 20633667
- CD44 (CD44 molecule (IN blood group)): ExTRI2; PMID 38214819
- CD24 (CD24 molecule): ExTRI2; PMID 38214819
- MYOG (myogenin): ExTRI2 (0 up, 2 down); PMID 20026653, 20610565
- HLA-C (major histocompatibility complex, class I, C): ExTRI2; PMID 20610565

Targets with no sign in the literature, given a positive sign by the database's default rules (14):
- PLA2G4A (phospholipase A2 group IVA): ExTRI2; PMID 10491174
- NKX2-5 (NK2 homeobox 5): ExTRI2; PMID 26418945
- ELK4 (ETS transcription factor ELK4): ExTRI2; PMID 9029150
- MAPKAPK3 (MAPK activated protein kinase 3): ExTRI2; PMID 9207191
- MAPKAPK5 (MAPK activated protein kinase 5): ExTRI2; PMID 24651460
- NOS2 (nitric oxide synthase 2): ExTRI2; PMID 14522818
- RHOC (ras homolog family member C): ExTRI2; PMID 21862636
- SNTA1 (syntrophin alpha 1): ExTRI2; PMID 32296304
- MBP (myelin basic protein): ExTRI2; PMID 9207191
- DLG4 (discs large MAGUK scaffold protein 4): ExTRI2; PMID 14741046
- DKK1 (dickkopf Wnt signaling pathway inhibitor 1): ExTRI2; PMID 26913608
- ATF2 (activating transcription factor 2): ExTRI2; PMID 9207191, 9029150
- CARM1 (coactivator associated arginine methyltransferase 1): ExTRI2; PMID 29681515
- ELK1 (ETS transcription factor ELK1): ExTRI2; PMID 9029150
